YNCH0015W (SGD:S000006751)
GO-CAM causal activity model. Organism: Saccharomyces cerevisiae S288C.

Annotated activities:
- YNCH0015W acts in translational elongation [curator inference: PMID 9023104]
- YNCH0015W has triplet codon-amino acid adaptor activity [match to sequence model: PMID 9023104]
Other statements:
- YNCH0015W (located in cytosol) [curator inference: PMID 9023104]